dibromoacetic acid
Mus musculus, Comparative Toxicogenomics Database, MeSH C088674

Dibromoacetic acid results in increased expression of mRNA:
- Atf2, Elk1 (PMID 29155130)
- Fas, Traf2 (PMID 18628252)

Dibromoacetic acid results in increased expression of protein:
- Fas, Fasl (PMID 18628252)

Dibromoacetic acid results in decreased expression of mRNA:
- Bcl2 (PMID 18628252)

Dibromoacetic acid results in increased expression of protein modified form:
- Casp3 (PMID 29155130)

Dibromoacetic acid results in decreased methylation of promoter:
- Myc (PMID 16014735)

Effects on cell and tissue processes:
- dibromoacetic acid results in increased negative regulation of cell population proliferation, in Spleen, T-Lymphocytes, Cell Line (PMID 29155130)
- dibromoacetic acid results in increased positive regulation of apoptotic process, in Spleen, T-Lymphocytes, Cell Line (PMID 29155130)
- dibromoacetic acid results in increased positive regulation of ERK1 and ERK2 cascade, in Spleen, T-Lymphocytes, Cell Line (PMID 29155130)
- U 0126 inhibits the reaction [dibromoacetic acid results in increased positive regulation of ERK1 and ERK2 cascade], in Spleen, T-Lymphocytes, Cell Line (PMID 29155130)
- dibromoacetic acid results in increased positive regulation of JNK cascade, in Spleen, T-Lymphocytes, Cell Line (PMID 29155130)
- pyrazolanthrone inhibits the reaction [dibromoacetic acid results in increased positive regulation of JNK cascade], in Spleen, T-Lymphocytes, Cell Line (PMID 29155130)
- dibromoacetic acid results in decreased positive regulation of mitochondrial membrane potential, in Spleen, T-Lymphocytes, Cell Line (PMID 29155130)
- dibromoacetic acid results in increased positive regulation of p38MAPK cascade, in Spleen, T-Lymphocytes, Cell Line (PMID 29155130)
- SB 203580 inhibits the reaction [dibromoacetic acid results in increased positive regulation of p38MAPK cascade], in Spleen, T-Lymphocytes, Cell Line (PMID 29155130)
